EC 5.4.99.21: 23S rRNA pseudouridine(2604) synthase

Class: Isomerases (EC 5.-.-.-) > Intramolecular transferases (EC 5.4.-.-) > Transferring other groups (EC 5.4.99.-)
Reaction catalysed:
- uridine(2604) in 23S rRNA = pseudouridine(2604) in 23S rRNA
Rhea reactions: uridine(2604) in 23S rRNA = pseudouridine(2604) in 23S rRNA (RHEA:38875)
Comments:
- The enzyme is not completely specific for uridine(2604) and can, to a small extent, also react with uridine(2605).

Swiss-Prot proteins (6 in 6 organisms):
- Escherichia coli (strain K12): rluF (P32684)
- Escherichia coli O157:H7: rluF (Q8X4L9)
- Escherichia coli O6:H1 (strain CFT073 / ATCC 700928 / UPEC): rluF (Q8FB47)
- Salmonella typhi: rluF (Q8Z1V3)
- Salmonella typhimurium (strain LT2 / SGSC1412 / ATCC 700720): rluF (Q8ZKL1)
- Shigella flexneri: rluF (Q83IR6)
